APAF1 (apoptotic peptidase activating factor 1)
Signalling relations curated in SPIKE. Organism: Homo sapiens.

- Member of: apoptosome (complex)
- Upstream: BCL2L1 inhibits (-) APAF1 by physical interaction [Hu 1998, PMID 9539746] [Pan 1998, PMID 9488720]
- Upstream: MIR21 inhibits (-) APAF1. quantitative RT-PCR [Frankel 2008, PMID 17991735]
- Upstream: E2F1 activates (+) APAF1 by transcription regulation. Generated from Curie catalysis cre902 and reaction () [Calzone 2008, PMID 18319725] [Moroni 2001, PMID 11389439]
- Upstream: CARD8 inhibits (-) the regulation of CASP9 by APAF1 by physical interaction, acting on APAF1 [Pathan 2001, PMID 11408476]
- Upstream: ATP activates (+) APAF1 by physical interaction [Li 1997, PMID 9390557]
- Upstream: APIP inhibits (-) APAF1 by physical interaction [Cho 2004, PMID 15262985]
- Upstream: EIF4G2 activates (+) APAF1 by translational regulation [Henis-Korenblit 2002, PMID 11943866]
- Upstream: TP53 activates (+) APAF1 by transcription regulation [Moroni 2001, PMID 11389439] [Robles 2001, PMID 11559530] [Kannan 2001, PMID 11423996]
- Upstream: CYCS activates (+) APAF1 by physical interaction [Zou 1997, PMID 9267021]
- Upstream: HSP70 inhibits (-) APAF1 by physical interaction [Lanneau 2008, PMID 18266962]
- Upstream: BAX activates (+) APAF1 [schuler m 2001, PMID 11709054]
- Upstream: EIF2AK3 inhibits (-) APAF1 by indirect [Ungureanu 2006, PMID 16595687]
- Downstream: APAF1 activates (+) CASP9 by physical interaction [Slee 1999, PMID 9922454] [Pan 1998, PMID 9488720]
- Interacts with: PPP1CA (Y2H) [PMID 17145710]; CASP3 [PMID 11550094]; CASP9 (Y2H) [PMID 9390557, 17145710]; AVEN [PMID 10949025]; HSPA1B [PMID 10934467]; HSPA1A (IP) [PMID 16713569]; CYCS (IP) [PMID 9267021, 10578178, 16713569]